Regulator: E2F2
Type: protein
Organism: Homo sapiens
Identifier: Q14209
Protein name: Transcription factor E2F2

Targets:
E2F2 up-regulates the activity of TFDP1 by binding. PMID 8832394
E2F2 increases the expression of CCNE1 by transcriptional regulation (indirect). PMID 8649818